Organism: Homo sapiens

Regulation collected from pathway and interaction resources:
1. AMH (Anti-Muellerian hormone) activates [this gene product] [CellTalkDB, DLRP, Fantom5, Guide2Pharma, HINT, HPMR, HPRD, KEGG, Ramilowski2015, SIGNOR, STRING, SignaLink3, UniProt, Wang, connectomeDB2020, iTALK; PMID 7997230, 34155118, 8889695, 889, 8119126, 16446785, 18988627, 23331499]
2. BMP6 (Bone morphogenetic protein 6) activates [this gene product] [SignaLink3, Wang; PMID 16446785, 23331499]
3. BMPR1B (Bone morphogenetic protein receptor type-1B) acts on [this gene product] [HPRD, PhosphoPoint; PMID 11420127]
4. TGFBR1 (TGF-beta receptor type-1) acts on [this gene product] [HPRD, PhosphoPoint; PMID 11420127]
5. Signalling regulators without a cited paper, each activates [this gene product]: BMP2, BMP4, BMP5, BMP7, BMP8A, BMP8B, GDF5, GDF6 [Wang]; GDF7 [KEGG, Wang]; MIF [KEGG]
6. NR5A1 (Steroidogenic factor 1) induces transcription of [this gene product] [ARACNe-GTEx, ExTRI, GEREDB, TFactS, DoRothEA confidence A; PMID 12724325, 14656482]
7. APC (Adenomatous polyposis coli protein) represses transcription of [this gene product] [TRRUST; PMID 12724325]
8. CTNNB1 (Catenin beta-1) induces transcription of [this gene product] [TFactS; PMID 12724325]
9. E2F4 (Transcription factor E2F4) regulates transcription of [this gene product] [HTRIdb; PMID 17531812]
10. Binding partners, no direction known: CDC37 [HINT, IntAct; PMID 33961781, 25036637]; HSP90AA1 [HINT, Lit-BM-17; PMID 33961781, 22939624, 25036637]; HSP90AB1 [HINT, IntAct, Lit-BM-17; PMID 33961781, 22939624]

Intercellular roles and location: cell surface, extracellular, intracellular, plasma membrane transmembrane, receptor, transmembrane, transmembrane predicted
SignaLink pathways: TGF

Target: AMHR2
Identifier: Q16671
Protein name: Anti-Muellerian hormone type-2 receptor